MNXR149784: glyceollin synthase

Reaction: (6aS,11aS)-2-dimethylallyl-3,6a,9-trihydroxypterocarpan (MNXM1510) + a reduced flavin (MNXM728238) + O2 (MNXM735438) = an oxidized flavin (MNXM729100) + glyceollin II (MNXM737140) + 2 H2O (WATER)
Not balanced or not checked.
Compounds:
- (6aS,11aS)-2-dimethylallyl-3,6a,9-trihydroxypterocarpan (MNXM1510; chebi:50118), C20H20O5, charge 0, SMILES CC(C)=CCC1=CC2=C(C=C1O)OC[C@@]1(O)C3=C(C=C(O)C=C3)O[C@@H]21
- a reduced flavin (MNXM728238; chebi:62787), C12H11N4O2*, charge 0, SMILES [*]N1C2=CC(C)=C(C)C=C2NC2=C1NC(=O)NC2=O
- O2 (MNXM735438; chebi:15379), O2, charge 0, SMILES O=O
- an oxidized flavin (MNXM729100; chebi:60531), C12H8N4O2*, charge -1, SMILES [*]N1C2=CC(C)=C(C)C=C2N=C2C(=O)[N-]C(=O)N=C21
- glyceollin II (MNXM737140; chebi:52127), C20H18O5, charge 0, SMILES CC1(C)C=CC2=CC3=C(C=C2O1)OC[C@@]1(O)C2=C(C=C(O)C=C2)O[C@@H]31
- H2O (WATER; mnx:WATER), H2O, charge 0, SMILES [H]O[H]
EC numbers: 1.14.14.135 (glyceollin synthase)

The same reaction in each source database:
- MetaCyc RXN-4512: (6alphaS,11alphaS)-3,6a,9-trihydroxy-2-prenylpterocarpan + a reduced [NADPH-hemoprotein reductase] + dioxygen => glyceollin II + an oxidized [NADPH-hemoprotein reductase] + 2 H2O
